Relations of Homo sapiens PPM1G in HumanCyc, through Pathway Commons
The pairs below are inferred automatically from reactions and complexes. Any citations are for those, not for the pair itself.

PPM1G catalyses a step that precedes the step catalysed by GALNT1 [PMID 7592619, 8690719]; GALNT10; GALNT11; GALNT12; GALNT13; GALNT14; GALNT15; GALNT16; GALNT17; GALNT18; GALNT2; GALNT3; GALNT4; GALNT5; GALNT6; GALNT7; GALNT8; GALNT9; GALNTL6; OGT [PMID 2137449]; SELENOO [PMID 30270044].